Organism: Escherichia coli O157:H7

Sub-pathway: S-methyl-5-thio-alpha-D-ribose 1-phosphate from S-methyl-5'-thioadenosine (hydrolase route)
Step 1 of 2: 5'-methylthioadenosine/S-adenosylhomocysteine nucleosidase, gene mtnN (Z0170), UniProt P0AF14, EC 3.2.2.9
  S-adenosyl-L-homocysteine + H2O = S-(5-deoxy-D-ribos-5-yl)-L-homocysteine + adenine [RHEA:17805]
  S-methyl-5'-thioadenosine + H2O = 5-(methylsulfanyl)-D-ribose + adenine [RHEA:13617]
  5'-deoxyadenosine + H2O => 5-deoxy-D-ribose + adenine [RHEA:29859]
  Function: Catalyzes the irreversible cleavage of the glycosidic bond in both 5'-methylthioadenosine (MTA) and S-adenosylhomocysteine (SAH/AdoHcy) to adenine and the corresponding thioribose, 5'-methylthioribose and S-ribosylhomocysteine, respectively. Also cleaves 5'-deoxyadenosine, a toxic by-product of radical S-adenosylmethionine (SAM) enzymes, into 5-deoxyribose and adenine. Thus, is required for in vivo function of the radical SAM enzymes biotin synthase and lipoic acid synthase, that are inhibited by 5'-deoxyadenosine accumulation.
  Evidence for the pathway: by sequence model

Pathway: L-methionine biosynthesis via salvage pathway (amino-acid biosynthesis) in Escherichia coli O157:H7.
